Concanamycin A (cpd11402) in ModelSEED biochemistry

formula C46H75NO14, charge 0, mass 865.0; SMILES C/C=C/[C@H]1O[C@@](O)([C@@H](C)[C@H](O)[C@H](C)[C@H]2OC(=O)/C(OC)=C/C(C)=C/[C@@H](C)[C@@H](O)[C@@H](CC)[C@@H](O)[C@H](C)C/C(C)=C/C=C/[C@@H]2OC)C[C@@H](O[C@H]2C[C@@H](O)[C@H](OC(N)=O)[C@@H](C)O2)[C@@H]1C; InChIKey DJZCTUVALDDONK-HQMSUKCRSA-N

KEGG C15761; MetaCyc CPD-10323

Formed in:
- H2O [inside] + ATP [inside] + Concanamycin A [inside] => ADP [inside] + Phosphate [inside] + H+ [inside] + Concanamycin A [outside] (rxn18704, EC 3.6.3.44)